# YhcF - Clostridia-1

Organism: Clostridia-1
Source: RegPrecise 3
Regulator type: Transcription factor
Genomes: Clostridium beijerincki NCIMB 8052 (3 genes); Clostridium perfringens ATCC 13124 (4 genes); Clostridium acetobutylicum ATCC 824 (6 genes); Clostridium novyi NT (3 genes); Clostridium botulinum A str. ATCC 3502 (3 genes); Clostridium kluyveri DSM 555 (4 genes); Clostridium butyricum 5521 (3 genes)
Most common sites: TTGTATTAACAACTTAGTACAA, GTGTATTAGTGGTATAATACAC, GTGTATTAATGAAGTAATACAT, GTGTACTATTTATGTAATACAC, GTGTATTATATACATAGTACAG, GTGTATTAATATATTAATACAC

Regulated gene orthologs, most conserved first:
- yhcF (Transcriptional regulator, GntR family): 7 of 7 genomes (Cbei_0791, CPF_2285, CAC0265, NT01CX_0788, CBO0558A, CKL_2363, CBY_3923)
- yhcG (ABC-type multidrug transport system, ATPase component): 7 of 7 genomes (Cbei_0790, CPF_2288, CAC0266, NT01CX_0787, CBO0559, CKL_2362, CBY_3924)
- yhcI (ABC-type multidrug transport system, permease component): 7 of 7 genomes (Cbei_0789, CPF_2287, CAC0264, NT01CX_0786, CBO0560, CKL_2361, CBY_3925)
- CAC3585 (ABC-type multidrug transport system, ATPase component): 1 of 7 genomes (CKL_1661)

Biological process: Multidrug resistance; Multidrug efflux
Regulator family: GntR/Others
